Organism: Oryctolagus cuniculus (Rabbit)

Member: 11-beta-hydroxysteroid dehydrogenase 1, gene HSD11B1, UniProt Q7M3I4, EC 1.1.1.146, 1.1.1.201
  an 11beta-hydroxysteroid + NADP(+) <=> an 11-oxosteroid + NADPH + H(+) [RHEA:11388] PMID:19456256, PMID:7836463
  corticosterone + NADP(+) <=> 11-dehydrocorticosterone + NADPH + H(+) [RHEA:42200] PMID:7836463
  cortisone + NADPH + H(+) <=> cortisol + NADP(+) [RHEA:68616] PMID:19456256
  a 7-oxosteroid + NADPH + H(+) => a 7beta-hydroxysteroid + NADP(+) [RHEA:20233]
  7-oxocholesterol + NADPH + H(+) => 7beta-hydroxycholesterol + NADP(+) [RHEA:68656]
  7-oxolithocholate + NADPH + H(+) => chenodeoxycholate + NADP(+) [RHEA:53820]
  7-oxolithocholate + NADPH + H(+) => ursodeoxycholate + NADP(+) [RHEA:47540]
  7-oxoglycolithocholate + NADPH + H(+) => glycochenodeoxycholate + NADP(+) [RHEA:65056]
  7-oxotaurolithocholate + NADPH + H(+) => taurochenodeoxycholate + NADP(+) [RHEA:65060]
  7-oxotaurolithocholate + NADPH + H(+) => tauroursodeoxycholate + NADP(+) [RHEA:68980]
  7-oxoglycolithocholate + NADPH + H(+) => glycoursodeoxycholate + NADP(+) [RHEA:68976]
  7-oxopregnenolone + NADPH + H(+) => 7beta-hydroxypregnenolone + NADP(+) [RHEA:69436]
  3beta,7alpha-dihydroxyandrost-5-en-17-one + NADP(+) => 3beta-hydroxy-5-androstene-7,17-dione + NADPH + H(+) [RHEA:69440]
  3beta-hydroxy-5-androstene-7,17-dione + NADPH + H(+) => 3beta,7beta-dihydroxyandrost-5-en-17-one + NADP(+) [RHEA:69452]
  3beta-hydroxy-5alpha-androstane-7,17-dione + NADPH + H(+) => 3beta,7beta-dihydroxy-5alpha-androstan-17-one + NADP(+) [RHEA:69456]
  11beta-hydroxyandrost-4-ene-3,17-dione + NADP(+) <=> androst-4-ene-3,11,17-trione + NADPH + H(+) [RHEA:86411]
  11beta,17beta-dihydroxyandrost-4-ene-3-one + NADP(+) <=> 17beta-hydroxyandrost-4-ene-3,11-dione + NADPH + H(+) [RHEA:86451]
  Location: Endoplasmic reticulum membrane; Single-pass type II membrane protein. Microsome membrane; Single-pass type II membrane protein
  Evidence for the pathway: by similarity
Member: 11-beta-hydroxysteroid dehydrogenase type 2, gene HSD11B2, UniProt P51976, EC 1.1.1.-
  an 11beta-hydroxysteroid + NAD(+) => an 11-oxosteroid + NADH + H(+) [RHEA:53116] PMID:7750480
  corticosterone + NAD(+) => 11-dehydrocorticosterone + NADH + H(+) [RHEA:42204] PMID:7750480
  cortisol + NAD(+) => cortisone + NADH + H(+) [RHEA:50208]
  11beta,17beta-dihydroxyandrost-4-ene-3-one + NAD(+) => 17beta-hydroxyandrost-4-ene-3,11-dione + NADH + H(+) [RHEA:69368]
  11beta-hydroxyandrost-4-ene-3,17-dione + NAD(+) => androst-4-ene-3,11,17-trione + NADH + H(+) [RHEA:69408]
  7-oxocholesterol + NADPH + H(+) => 7beta-hydroxycholesterol + NADP(+) [RHEA:68656]
  Regulation: Inhibited by carbenoloxone.
  Location: Microsome. Endoplasmic reticulum
  Evidence for the pathway: curator inference

Pathway: Steroid metabolism in Oryctolagus cuniculus (Rabbit).
